Icos
Organism: Mus musculus
Protein name: Inducible T-cell costimulator

Receptors in cell-cell communication lists:
Icosl: listed by Baccin 2020, ConnectomeDB2025; most lists have ligand and receptor the other way round; inferred from the human pair; membrane ligand; curators' verdict: correct; PMID 23275603
Icoslg (ICOS ligand): listed by OmniPath ligrecextra; PMID 16951355, 11956294, 10657606, 11023515, 23275603, 23954143, 33033255